E6201
Type: synthetic organic

Targets:
- mitogen-activated protein kinase kinase 1 [MAP2K1] (inhibitor, inhibition; pIC50 8.3; human; PMID 19684251)
- mitogen-activated protein kinase kinase kinase 1 [MAP3K1] (inhibitor, inhibition; pIC50 7.5; human; PMID 19684251)